MNXR154787: Metabolism (Formation/Degradation) of AspAsnGlu

Reaction: L-asparagine + L-aspartate + L-glutamate = Aspartyl-Asparaginyl-Glutamate + 2 H2O
Mass and charge balanced.
Compounds:
- L-asparagine (MNXM1107821; chebi:58048), C4H8N2O3, charge 0, SMILES NC(=O)C[C@H]([NH3+])C(=O)[O-]
- L-aspartate (MNXM1364497; chebi:29991), C4H6NO4, charge -1, SMILES [NH3+][C@@H](CC(=O)[O-])C(=O)[O-]
- L-glutamate (MNXM741173; chebi:29985), C5H8NO4, charge -1, SMILES [NH3+][C@@H](CCC(=O)[O-])C(=O)[O-]
- Aspartyl-Asparaginyl-Glutamate (MNXM744647; biggM:aspasnglu), C13H18N4O9, charge -2, SMILES NC(=O)C[C@H](NC(=O)[C@H](N)CC(=O)[O-])C(=O)N[C@H](CCC(=O)[O-])C(=O)O
- H2O (WATER; mnx:WATER), H2O, charge 0, SMILES [H]O[H]

The same reaction in each source database:
- BiGG ASPASNGLUr (Metabolism (Formation/Degradation) of AspAsnGlu): L-Asparagine + L-Aspartate + L-Glutamate = 2 H2O H2O + Aspartyl-Asparaginyl-Glutamate
- VMH ASPASNGLUr: 2 Water + Aspartyl-Asparaginyl-Glutamate => L-glutamate + L-aspartate + L-asparagine
